TNFSF14: pathway-derived functional interactions
Reactome functional interaction network. Organism: Homo sapiens.

TNFSF14 is acted on by [catalysis] ADRM1, PSMA1, PSMA2, PSMA3, PSMA4, PSMA5, PSMA6, PSMA7, PSMB1, PSMB2, PSMB3, PSMB4, PSMB5, PSMB6, PSMB7, PSMC1, PSMC2, PSMC3, PSMC4, PSMC5, PSMC6, PSMD1, PSMD11, PSMD12, PSMD13, PSMD14, PSMD2, PSMD3, PSMD6, PSMD7, PSMD8, SEM1.
TNFSF14 is acted on by [expression control] CEBPB.
TNFSF14 is functionally linked, without direction, to [same complex, same reaction, shared input] BIRC2, BIRC3, MAP3K14, TRAF2, TRAF3.
TNFSF14 is functionally linked, without direction, to [same complex, shared input] LTBR, TNFRSF6B.